dinoflagellate bioluminescence

2 reactions in ModelSEED biochemistry, ordered through shared intermediates.

1. unnamed reaction (rxn45869): O2 + Chlorophyllide <=> Mg + Dinoflagellate luciferin
2. dinoflagellate-luciferin:oxygen 13-oxidoreductase (rxn16415): O2 + Dinoflagellate luciferin <=> H2O + hn + Oxidized dinoflagellate luciferin. EC 1.13.12.18

Classes: Bioluminescence